A KEGG ortholog group

Pathways:
  Hedgehog signaling pathway (map04340)

Functional classification:
  KEGG Orthology (KO) > Brite Hierarchies > Protein families: signaling and cellular processes > G protein-coupled receptors
  G protein-coupled receptors > Rhodopsin family > Others > Orphan GPCRs / unclassified GPCRs

This ortholog is G protein-coupled receptor 161.
KEGG ortholog K08439
Symbol: GPR161

Genes in model organisms:
  Homo sapiens (human): GPR161
  Mus musculus (house mouse): Gpr161
  Rattus norvegicus (rat): Gpr161
  Danio rerio (zebrafish): gpr161a, gpr161b

Cross-references:
  TC: 9.A.14.1.11

References:
  Mukhopadhyay S et al. The ciliary G-protein-coupled receptor Gpr161 negatively regulates the Sonic hedgehog pathway via cAMP signaling. Cell 152:210-23 (2013) doi:10.1016/j.cell.2012.12.026
